Compound: Dopamine 4-O-sulfate
KEGG compound C13691

## Properties
  Formula: C8H11NO5S
  Exact mass: 233.0358
  Mol weight: 233.2416

## Cross-references
  CAS: 38339-02-5
  PubChem: 586280
  ChEBI: 34729
  NIKKAJI: J440.827F
